Organism: Homo sapiens

Complexes listed under this subunit:
1. [this subunit] x2 [PDB; PDB:5h9m]

Subunit: SIAH2